hsa-miR-4478
Homo sapiens, miRTarBase

Content: experimentally tested microRNA to target interactions; genes are those of the organism named

Weak evidence from HITS-CLIP, PMID 19536157 (6):
- DFFB (DNA fragmentation factor subunit beta)
- FKTN (fukutin)
- IREB2 (iron responsive element binding protein 2)
- TMED9 (transmembrane p24 trafficking protein 9)
- ZDHHC8 (zDHHC palmitoyltransferase 8)
- ZNF555 (zinc finger protein 555)

Weak evidence from HITS-CLIP, PMID 22927820 (2):
- EIF2AK2 (eukaryotic translation initiation factor 2 alpha kinase 2)
- SYT15 (synaptotagmin 15)

Weak evidence from HITS-CLIP, PMID 23313552 (111):
- RNASEH2B (ribonuclease H2 subunit B)
- EIF2S3 (eukaryotic translation initiation factor 2 subunit gamma)
- C6orf141 (chromosome 6 open reading frame 141)
- WSB1 (WD repeat and SOCS box containing 1)
- DTD2 (D-aminoacyl-tRNA deacylase 2)
- SLC27A1 (solute carrier family 27 member 1)
- LLGL1 (LLGL scribble cell polarity complex component 1)
- OTUD7B (OTU deubiquitinase 7B)
- GTPBP10 (GTP binding protein 10)
- SIKE1 (suppressor of IKBKE 1)
- FBXO45 (F-box protein 45)
- MSL2 (MSL complex subunit 2)
- ZNF417 (zinc finger protein 417)
- PDP2 (pyruvate dehydrogenase phosphatase catalytic subunit 2)
- ACBD7 (acyl-CoA binding domain containing 7)
- IKBKG (inhibitor of nuclear factor kappa B kinase regulatory subunit gamma)
- MOB3A (MOB kinase activator 3A)
- APAF1 (apoptotic peptidase activating factor 1)
- QDPR (quinoid dihydropteridine reductase)
- SOAT1 (sterol O-acyltransferase 1)
- AGBL5 (AGBL carboxypeptidase 5)
- APOL6 (apolipoprotein L6)
- GSTCD (glutathione S-transferase C-terminal domain containing)
- SLC60A1 (solute carrier family 60 member 1)
- SPAST (spastin)
- DNAJC10 (DnaJ heat shock protein family (Hsp40) member C10)
- GOLGA3 (golgin A3)
- PAK1IP1 (PAK1 interacting protein 1)
- TMCO1 (transmembrane and coiled-coil domains 1)
- ZNF99 (zinc finger protein 99)
- MICOS10 (mitochondrial contact site and cristae organizing system subunit 10)
- PER2 (period circadian regulator 2)
- SCNM1 (sodium channel modifier 1)
- NEK9 (NIMA related kinase 9)
- ALG10B (ALG10 alpha-1,2-glucosyltransferase B)
- PSMC4 (proteasome 26S subunit, ATPase 4)
- MYH9 (myosin heavy chain 9)
- SLC36A2 (solute carrier family 36 member 2)
- PRICKLE4 (prickle planar cell polarity protein 4)
- ZMYM1 (zinc finger MYM-type containing 1)
- CACNG8 (calcium voltage-gated channel auxiliary subunit gamma 8)
- ZNF589 (zinc finger protein 589)
- MRI1 (methylthioribose-1-phosphate isomerase 1)
- CDC73 (cell division cycle 73)
- BTD (biotinidase)
- ANKRD40 (ankyrin repeat domain 40)
- GABPB1 (GA binding protein transcription factor subunit beta 1)
- PLEKHG2 (pleckstrin homology and RhoGEF domain containing G2)
- PACS2 (phosphofurin acidic cluster sorting protein 2)
- TPM3 (tropomyosin 3)
- DNAJC28 (DnaJ heat shock protein family (Hsp40) member C28)
- RAB13 (RAB13, member RAS oncogene family)
- TSPYL1 (TSPY like 1)
- C1orf174 (chromosome 1 open reading frame 174)
- GEMIN4 (gem nuclear organelle associated protein 4)
- SINHCAF (SIN3-HDAC complex associated factor)
- TXNDC16 (thioredoxin domain containing 16)
- HJURP (Holliday junction recognition protein)
- ZNF33A (zinc finger protein 33A)
- SEPHS1 (selenophosphate synthetase 1)
- RPF2 (ribosome production factor 2 homolog)
- PTBP2 (polypyrimidine tract binding protein 2)
- MRNIP (MRN complex interacting protein)
- RAB4A (RAB4A, member RAS oncogene family)
- TMEM216 (transmembrane protein 216)
- NOTO (notochord homeobox)
- CENPM (centromere protein M)
- TES (testin LIM domain protein)
- CPE (carboxypeptidase E)
- ACOT2 (acyl-CoA thioesterase 2)
- CAMLG (calcium modulating ligand)
- ZSWIM1 (zinc finger SWIM-type containing 1)
- PARD6B (par-6 family cell polarity regulator beta)
- C3 (complement C3)
- PLA2G4A (phospholipase A2 group IVA)
- CD209 (CD209 molecule)
- SLX4IP (SLX4 interacting protein)
- AKNA (AT-hook transcription factor)
- RGS9BP (regulator of G protein signaling 9 binding protein)
- BPNT1 (3'(2'), 5'-bisphosphate nucleotidase 1)
- PARP2 (poly(ADP-ribose) polymerase 2)
- MAPKAPK5 (MAPK activated protein kinase 5)
- EVI5 (ecotropic viral integration site 5)
- TCF23 (transcription factor 23)
- AP1S3 (adaptor related protein complex 1 subunit sigma 3)
- KIAA1328 (KIAA1328)
- CYCS (cytochrome c, somatic)
- SPINDOC (spindlin interactor and repressor of chromatin binding)
- SRD5A1 (steroid 5 alpha-reductase 1)
- DHODH (dihydroorotate dehydrogenase (quinone))
- TERF2 (telomeric repeat binding factor 2)
- MICA (MHC class I polypeptide-related sequence A)
- SLC35D2 (solute carrier family 35 member D2)
- ZNF695 (zinc finger protein 695)
- MXRA7 (matrix remodeling associated 7)
- SCARF1 (scavenger receptor class F member 1)
- DARS2 (aspartyl-tRNA synthetase 2, mitochondrial)
- STEEP1 (STING1 ER exit protein 1)
- AKAP6 (A-kinase anchoring protein 6)
- ERN1 (endoplasmic reticulum to nucleus signaling 1)
- ZNF566 (zinc finger protein 566)
- C5AR2 (complement C5a receptor 2)
- NDUFS5 (NADH:ubiquinone oxidoreductase subunit S5)
- SIRAL2 (SIR2 antiphage like 2)
- CD300LG (CD300 molecule like family member g)
- ZBTB8B (zinc finger and BTB domain containing 8B)
- UMPS (uridine monophosphate synthetase)
- GLUL (glutamate-ammonia ligase)
- CLCC1 (chloride channel CLIC like 1)
- MRPS30 (mitochondrial ribosomal protein S30)
- GXYLT2 (glucoside xylosyltransferase 2)

Weak evidence from HITS-CLIP, PMID 23706177 (26):
ABHD15 AGXT2 ARL8B BRI3BP CASP8 EIF4A3 EVC EXOSC2 ITGA3 MAPK1IP1L PAQR7 PGPEP1 PHACTR4 PRIM2 PRXL2C RFC2 SAR1A SLC11A2 SLC15A1 SLC19A3 SLC38A7 SNRPD1 STAT2 ZNF584 ZNF638
ZNF738

Weak evidence from HITS-CLIP, PMID 23824327 (140):
- POLR3K (RNA polymerase III subunit K)
- TRUB2 (TruB pseudouridine synthase family member 2)
- YIPF4 (Yip1 domain family member 4)
- TRPM7 (transient receptor potential cation channel subfamily M member 7)
- STX7 (syntaxin 7)
- SMAD9 (SMAD family member 9)
- CHORDC1 (cysteine and histidine rich domain containing 1)
- CRKL (CRK like proto-oncogene, adaptor protein)
- GRSF1 (G-rich RNA sequence binding factor 1)
- RPH3AL (rabphilin 3A like (without C2 domains))
- EXOSC6 (exosome component 6)
- PLEKHA1 (pleckstrin homology domain containing A1)
- MUC20 (mucin 20, cell surface associated)
- NRXN3 (neurexin 3)
- PTRH2 (peptidyl-tRNA hydrolase 2)
- DNAH9 (dynein axonemal heavy chain 9)
- ARSK (arylsulfatase family member K)
- TMTC1 (transmembrane O-mannosyltransferase targeting cadherins 1)
- TVP23C (trans-golgi network vesicle protein 23 homolog C)
- ULBP3 (UL16 binding protein 3)
- NLRC3 (NLR family CARD domain containing 3)
- KLHL23 (kelch like family member 23)
- FBXW2 (F-box and WD repeat domain containing 2)
- ARSA (arylsulfatase A)
- ABCF1 (ATP binding cassette subfamily F member 1)
- SHOX (SHOX homeobox)
- PGAM5 (PGAM family member 5, mitochondrial serine/threonine protein phosphatase)
- SSBP2 (single stranded DNA binding protein 2)
- PRECSIT (p53 regulated carcinoma associated Stat3 activating long intergenic non-protein coding transcript)
- ZNF766 (zinc finger protein 766)
- NPR1 (natriuretic peptide receptor 1)
- ZNF623 (zinc finger protein 623)
- PATJ (PATJ crumbs cell polarity complex component)
- GPR75 (G protein-coupled receptor 75)
- ZNF891 (zinc finger protein 891)
- MANSC1 (MANSC domain containing 1)
- BAZ2A (bromodomain adjacent to zinc finger domain 2A)
- OLFML2A (olfactomedin like 2A)
- CENPN (centromere protein N)
- TIAL1 (TIA1 cytotoxic granule associated RNA binding protein like 1)
- CDK19 (cyclin dependent kinase 19)
- ZNF639 (zinc finger protein 639)
- RABAC1 (Rab acceptor 1)
- CARD6 (caspase recruitment domain family member 6)
- MGAM (maltase-glucoamylase)
- ZNF585B (zinc finger protein 585B)
- DCTN6 (dynactin subunit 6)
- CLPB (ClpB family mitochondrial disaggregase)
- TRIM65 (tripartite motif containing 65)
- ZNF681 (zinc finger protein 681)
- TNPO3 (transportin 3)
- SNX27 (sorting nexin 27)
- APTX (aprataxin)
- NTPCR (nucleoside-triphosphatase, cancer-related)
- PLCE1 (phospholipase C epsilon 1)
- ZNF669 (zinc finger protein 669)
- LINC00598 (long independently transcribed non-coding RNA 598)
- TMEM59 (transmembrane protein 59)
- PCDHA6 (protocadherin alpha 6)
- MBL2 (mannose binding lectin 2)
- MED17 (mediator complex subunit 17)
- YES1 (YES proto-oncogene 1, Src family tyrosine kinase)
- ENTPD5 (ectonucleoside triphosphate diphosphohydrolase 5)
- RAB36 (RAB36, member RAS oncogene family)
- OGFRL1 (opioid growth factor receptor like 1)
- TASOR (transcription activation suppressor)
- TBC1D19 (TBC1 domain family member 19)
- IGF1 (insulin like growth factor 1)
- SLC10A6 (solute carrier family 10 member 6)
- IPCEF1 (interaction protein for cytohesin exchange factors 1)
- ZNF556 (zinc finger protein 556)
- ZNF581 (zinc finger protein 581)
- CBFA2T2 (CBFA2/RUNX1 partner transcriptional co-repressor 2)
- ZNF749 (zinc finger protein 749)
- PDE12 (phosphodiesterase 12)
- SLC16A4 (solute carrier family 16 member 4)
- CRCP (CGRP receptor component)
- LY6G5B (lymphocyte antigen 6 family member G5B)
- CCL22 (C-C motif chemokine ligand 22)
- HUS1 (HUS1 checkpoint clamp component)
- SLC30A6 (solute carrier family 30 member 6)
- NMUR1 (neuromedin U receptor 1)
- NFYA (nuclear transcription factor Y subunit alpha)
- CCDC77 (coiled-coil domain containing 77)
- CEP57L1 (centrosomal protein 57 like 1)
- BROX (BRO1 domain and CAAX motif containing)
- MAK (male germ cell associated kinase)
- PDPN (podoplanin)
- ZNF141 (zinc finger protein 141)
- LRRC47 (leucine rich repeat containing 47)
- TNFSF15 (TNF superfamily member 15)
- AQP6 (aquaporin 6)
- BLOC1S3 (biogenesis of lysosomal organelles complex 1 subunit 3)
- UGGT1 (UDP-glucose glycoprotein glucosyltransferase 1)
- ZNF701 (zinc finger protein 701)
- SYNJ2BP (synaptojanin 2 binding protein)
- FUT2 (fucosyltransferase 2 (H blood group))
- ANP32E (acidic nuclear phosphoprotein 32 family member E)
- CASP16P (caspase 16, pseudogene)
- MIDEAS (mitotic deacetylase associated SANT domain protein)
- UQCRQ (ubiquinol-cytochrome c reductase complex III subunit VII)
- FBXW8 (F-box and WD repeat domain containing 8)
- ZNF43 (zinc finger protein 43)
- POLR1G (RNA polymerase I subunit G)
- RPP38-DT (RPP38 divergent transcript)
- NUP85 (nucleoporin 85)
- HOOK3 (hook microtubule tethering protein 3)
- MRPS16 (mitochondrial ribosomal protein S16)
- SHOC2 (SHOC2 leucine rich repeat scaffold protein)
- ZNF770 (zinc finger protein 770)
- LIPC (lipase C, hepatic type)
- FOSL2 (FOS like 2, AP-1 transcription factor subunit)
- TMEM185B (transmembrane protein 185B)
- ZNF500 (zinc finger protein 500)
- IRGQ (immunity related GTPase Q)
- TRAF1 (TNF receptor associated factor 1)
- KLHL21 (kelch like family member 21)
- ZNF124 (zinc finger protein 124)
- CHMP1B (charged multivesicular body protein 1B)
- ZNF665 (zinc finger protein 665)
- PURB (purine rich element binding protein B)
- CDKAL1 (CDKAL1 threonylcarbamoyladenosine tRNA methylthiotransferase)
- WIZ (WIZ zinc finger)
- MPPE1 (metallophosphoesterase 1)
- PPM1D (protein phosphatase, Mg2+/Mn2+ dependent 1D)
- NR2F6 (nuclear receptor subfamily 2 group F member 6)
- ZNF583 (zinc finger protein 583)
- ENAH (ENAH actin regulator)
- ANGPT4 (angiopoietin 4)
- SLC29A4 (solute carrier family 29 member 4)
- RRM2 (ribonucleotide reductase regulatory subunit M2)
- NDRG3 (NDRG family member 3)
- MRPL49 (mitochondrial ribosomal protein L49)
- PPEF2 (protein phosphatase with EF-hand domain 2)
- TRAPPC2 (trafficking protein particle complex subunit 2)
- UTP15 (UTP15 small subunit processome component)
- THAP1 (THAP domain containing 1)
- ABHD17B (abhydrolase domain containing 17B, depalmitoylase)
- ZNF783 (zinc finger protein 783)
- HSPA2 (heat shock protein family A (Hsp70) member 2)

Weak evidence from HITS-CLIP, PMID 27418678 (9):
CASTOR2, DCD, LPP, MARVELD2, MATN3, NRIP3, SHISA2, SLC25A53, STX4

Weak evidence from PAR-CLIP, PMID 20371350 (8):
LIN7C, PARK7, PMPCA, EMILIN2, COX6B1, PCGF3, DFFA, EXOC8

Weak evidence from PAR-CLIP, PMID 21572407 (10):
HEYL, SLC2A5, GDE1, SLFN12L, PPM1L, MRE11, HOXB3, MCF2L2, ATP11C, GLCE

Weak evidence from PAR-CLIP, PMID 22012620 (6):
CD1D IL17REL PLEKHB2 PEX13 TRIM56 ILDR1

Weak evidence from PAR-CLIP, PMID 22100165 (4):
CKS1B, ZNF439, TSPAN15, KIF6

Weak evidence from PAR-CLIP, PMID 22291592 (15):
- ALDOA (aldolase, fructose-bisphosphate A)
- CLOCK (clock circadian regulator)
- GINS2 (GINS complex subunit 2)
- HEMK2 (HemK methyltransferase 2, ETF1 glutamine and histone H4 lysine)
- PADI1 (peptidyl arginine deiminase 1)
- PARVB (parvin beta)
- PAX6 (paired box 6)
- PPY (pancreatic polypeptide)
- SLC39A9 (solute carrier family 39 member 9)
- SLC7A5P2 (solute carrier family 7 member 5 pseudogene 2)
- TXNRD2 (thioredoxin reductase 2)
- UNC5C (unc-5 netrin receptor C)
- VAMP1 (vesicle associated membrane protein 1)
- ZBED3 (zinc finger BED-type containing 3)
- ZSCAN16 (zinc finger and SCAN domain containing 16)

Weak evidence from PAR-CLIP, PMID 23446348 (36):
VPS26C, IKZF3, HASPIN, EFCAB11, ZNF641, KLLN, TRMO, BTBD19, PRIM1, DNA2, PPP1R15B, SLC35F1, ZNF805, TXNIP, SLC25A45, IRAK4, UBXN2A, AGAP9, SLPI, CSTF1, RSRC1, ARHGAP11A, RPP14, TMEM145, CERS2,
LHPP, WEE1, C1orf210, HACD2, NAA50, TSLIG1, PEX26, SHISA9, AK4, ZNF587, ATP13A4

Weak evidence from PAR-CLIP, PMID 23592263 (23):
SLC35E3, HSP90B1, MEMO1, ZNF619, LIX1L, TMBIM6, NXN, URM1, SUMF2, CRISPLD2, MTMR10, PSD4, TBXA2R, CLCN7, CDCP1, STK17B, RFT1, PLD5, BCL9L, GON7, MRPL12, TLE3, LRP10

Weak evidence from PAR-CLIP, PMID 24398324 (1):
KRT8

Weak evidence from PAR-CLIP, PMID 26701625 (24):
EIF1AD, KIAA0513, H2AC11, CCDC9B, EPN2, ZNF787, SCAMP2, BBS5, SRF, NACC1, PIGW, CLEC17A, LNX2, MROH1, UNC93B1, CLDN7, PLCD3, CDKN1A, AMBRA1, SLC7A5, MEF2D, WDTC1, S100A16, DR1

Weak evidence from PAR-CLIP, PMID 27292025 (77):
ABCB7 AMD1 ARMH3 ATM BCKDK BRIP1 BTLA CBY3 CDC14B CGNL1 CPM DTWD2 DYNC1LI2 F2 FDXACB1 GNAI3 GNE GPR63 GTF3C6 HAUS3 HOMEZ IRAK2 KIF3A KNL1 KRTAP9-6
LPXN MED7 MISO1 MMS22L MSMO1 MTPAP NPFFR1 NT5DC3 NUP205 POFUT2 POLR1A PPFIBP1 PPP1R15A PTGR2 PTK6 RASA4 RASSF9 RFLNB RIF1 RNF125 RTL8C SACK1F SERTAD1 SETD9 SGSM2
SH3RF2 SHMT1 SLC41A2 SP140L SRRD SRSF7 STEAP2 STYX TBC1D24 TBCCD1 TMED10 TMEM170A TMPRSS4 TNFRSF10B TRMT2B TTL TYRO3 VCAM1 WFDC8 WT1 ZNF101 ZNF207 ZNF329 ZNF674 ZNF699
ZNF790 ZSCAN22
